Possible Homo sapiens genes, matched automatically to the figure's text: CHAT, CP, ACHE, CYP2B6, CPO
Possible Mus musculus genes, matched automatically to the figure's text: Chat, Cp, Ache, ci, oh

Caption: Schematic of acetylcholine and chlorpyrifos biochemistry. (A) Schematic of the mechanism of CPF toxicology at the cholinergic synapse showing normal signaling where acetylcholine is recognized by the acetylcholine receptor on the dendrite’s postsynaptic membrane before being rapidly broken down by acetylcholinesterase into acetic acid and choline. Normally, the free choline is taken back up into the presynaptic neuron where choline acetyltransferase turns it back into acetylcholine before it is packaged into vesicles for subsequent release. The red “X” indicates CPO-induced inhibition of acetylcholinesterase that leads to a buildup of acetylcholine in the synaptic cleft and, eventually, excitotoxicity, neuropathy, and death. (B) The major metabolic pathway for CPF bioactivation, dearylation, and biodegradation showing associated primary metabolites including CPF; chlorpyrifos oxon (CPO); diethylthiophosphate (DETP); and 3,5,6-trichloro-2-pyridinol (TCP).
Paper: Chlorpyrifos Disrupts Acetylcholine Metabolism Across Model Blood-Brain Barrier. Dusty R. Miller, et al. Front Bioeng Biotechnol. 2021;9:622175. PMC8431803, F1
Pathway figure: Chlorpyrifos Disrupts Acetylcholine Metabolism Across Model Blood-Brain Barrier
